J 113397
Mus musculus, Comparative Toxicogenomics Database, MeSH C402921

Interactions in context:
- J 113397 inhibits the reaction [8-(bis(2-methylphenyl)methyl)-3-phenyl-8-azabicyclo(3.2.1)octan-3-ol inhibits the reaction [Trinitrobenzenesulfonic Acid results in increased activity of MPO protein]] (PMID 24345466)
- J 113397 binds to and results in decreased activity of OPRL1 protein (PMID 11027224)
- [J 113397 binds to and results in decreased activity of OPRL1 protein] which affects the susceptibility to Morphine (PMID 11027224)

Effects on cell and tissue processes:
- J 113397 inhibits the reaction [8-(bis(2-methylphenyl)methyl)-3-phenyl-8-azabicyclo(3.2.1)octan-3-ol inhibits the reaction [Trinitrobenzenesulfonic Acid results in increased leukocyte migration involved in inflammatory response]], in Colon (PMID 24345466)
